Pathway figure: QGSJS decoction inhibits the expression of HIF-1A through non–oxygen-dependent pathways, thereby improving kidney damage caused by excessive hypoxic responses
Paper: Qi-Gui-Sheng-Jiang-San Decoction Regulating Hypoxia Response Through Non–Oxygen-Dependent Pathway Improves Diabetic Kidney Disease: Coupling Network Pharmacology With Experimental Verification. Yi-fan Liu, et al. J Diabetes Res. 2025;2025(NA). PMC12674868, F10

Caption: QGSJS decoction inhibits the expression of HIF-1α through non–oxygen-dependent pathways, thereby improving kidney damage caused by excessive hypoxic responses. In db/db mice, the hyperglycemic conditions lead to high renal perfusion, a shift in energy metabolism, increased glucose reabsorption, inflammation, and fibrosis, which results in a relatively hypoxic state. This prevents PHD from degrading HIF-1α, and the overexpression of HIF-1α activates mechanisms related to abnormal angiogenesis, fibrosis, and inflammation, thus promoting the progression of DKD. In addition to oxygen-dependent pathways, non–oxygen-dependent pathways such as IL6/STAT3, NF-κB, and PI3K/AKT also regulate the transcription of HIF-1α. QGSJS decoction inhibits these pathways, thereby reducing HIF-1α expression and protecting the kidneys
